Kinase: Mtor (mechanistic target of rapamycin kinase)
Species: Mus musculus
Database: PhosphoSitePlus kinase-substrate dataset
Notation: residue and position, then seven residues on each side, with modifiable residues in lower case

Substrates (64):
- Phldb1 (pleckstrin homology like domain, family B, member 1): S1007 SVATLGRsPsPKSAL (in vivo); S1009 ATLGRsPsPKSALLA (in vivo)
- Mtor (mechanistic target of rapamycin kinase): S2481 tVPEsIHsFIGDGLV (in vivo); S2481 tVPEsIHsFIGDGLV (in vivo, human kinase)
- Afap1 (actin filament associated protein 1): S666 EPRSGTssPQsPVFR (in vivo); S665 IEPRSGTssPQsPVF (in vivo); S669 SGTssPQsPVFRHRt (in vivo)
- Jun (Jun proto-oncogene, AP-1 transcription factor subunit): T242 VPEMPGEtPPLsPID in Jun (in vivo); S246 PGEtPPLsPIDMESQ (in vivo)
- Akt1 (Akt serine/threonine kinase 1): S473 RPHFPQFsysAsGtA in Pkinase_C (in vitro); S473 RPHFPQFsysAsGtA in Pkinase_C (in vivo and in vitro, human kinase); T308 KDGAtMKtFCGtPEy in Pkinase (in vivo and in vitro, human kinase)
- Prkcb (protein kinase C, beta): T634 ENFDRFFtRHPPVLt in Pkinase_C (in vivo and in vitro)
- Dennd2b (DENN domain containing 2B): S42 PVLYPPRsPIYPLsD (in vivo); S32 LSRsQsVsPPPVLYP (in vivo); S30 ETLSRsQsVsPPPVL (in vivo)
- Numa1 (nuclear mitotic apparatus protein 1): T1982 EtHQGPGtPEsKKAT (in vivo); S1974 QQRKRVssEtHQGPG (in vivo); S1973 RQQRKRVssEtHQGP (in vivo)
- Mcl1 (myeloid cell leukemia sequence 1): T144 ADGsLPStPPPPEEE (in vivo)
- Eif4ebp1 (eukaryotic translation initiation factor 4E binding protein 1): T45 GGtLFsttPGGtRII in eIF_4EBP (in vitro, rat kinase); T36 PPGDysttPGGtLFs in eIF_4EBP (in vitro, rat kinase); S64 FLMECRNsPVAKtPP in eIF_4EBP (in vivo); T45 GGtLFsttPGGtRII in eIF_4EBP (in vivo and in vitro); T69 RNsPVAKtPPKDLPA in eIF_4EBP (in vivo); T36 PPGDysttPGGtLFs in eIF_4EBP (in vivo and in vitro); T36 PPGDysttPGGtLFs in eIF_4EBP (in vivo, human kinase)
- Eif4ebp2 (eukaryotic translation initiation factor 4E binding protein 2): T41 yCttPGGtLFsttPG in eIF_4EBP (in vivo); T37 LPQDyCttPGGtLFs in eIF_4EBP (in vivo)
- Sqstm1 (sequestosome 1): S351 SsKEVDPsTGELQsL (in vivo and in vitro, human kinase)
- Patl1 (protein associated with topoisomerase II homolog 1 (yeast)): T194 VRAVPIGtPPKQMAV (in vivo)
- Cdc42bpb (CDC42 binding protein kinase beta): S1692 SNPsGPPsPNsPHRS (in vivo)
- Taf3 (TATA-box binding protein associated factor 3): S229 QKtPPVLsPVRVQDR (in vivo)
- Dpysl3 (dihydropyrimidinase-like 3): S522 PAGstRGsPtRPNPP (in vivo)
- Nfatc4 (nuclear factor of activated T cells, cytoplasmic, calcineurin dependent 4): S170 GGAFFsPsPGSSSLS (in vivo); S168 QGGGAFFsPsPGSSS (in vivo); S170 GGAFFsPsPGSSSLS (in vitro, human kinase); S168 QGGGAFFsPsPGSSS (in vitro, human kinase)
- Cux1 (cut-like homeobox 1): S882 KEWPSAEsPYsQSSE (in vivo)
- Foxk2 (forkhead box K2): S389 EsLsREGsPAPLEPE (in vivo)
- Atg13 (autophagy related 13): S258 CTTSFSTsPPSQLSS (in vivo and in vitro, human kinase)
- Wipi2 (WD repeat domain, phosphoinositide interacting 2): S395 KGAYVPssPtRLGKG (in vivo)
- Fbxw8 (F-box and WD-40 domain protein 8): S86 DTSSRsRsPPDRDAt (in vivo and in vitro, human kinase)
- Tfe3 (transcription factor E3): S320 PAITVSNsCPAELPN (in vitro, human kinase)
- Rps6kb1 (ribosomal protein S6 kinase B1): T412 NQVFLGFtYVAPSVL in Pkinase_C (in vivo and in vitro, human kinase)
- Lpin1 (lipin 1): S472 GARsANQsPQsVGGs (in vitro); S106 IPMYLATsPILsEGA in Lipin_N (in vitro); S472 GARsANQsPQsVGGs (in vivo, human kinase); S106 IPMYLATsPILsEGA in Lipin_N (in vivo, human kinase); S237 PSSDREWsPsPSSLV (in vivo, human kinase)
- Nfrkb (nuclear factor related to kappa B binding protein): S351 PTLsQAPsPLAISSI (in vivo)
- Flna (filamin, alpha): S1338 VDVTYDGsPVPSSPF in Filamin (in vivo)
- Ptpn13 (protein tyrosine phosphatase, non-receptor type 13): S1077 KRWsIVssPEREITL (in vivo); S1073 DTLHKRWsIVssPER (in vivo)
- Arhgap29 (Rho GTPase activating protein 29): S1040 RLLLLASsPtERSSR (in vivo)
- Nes (nestin): S919 KTHEILGsLEDRNGE (in vivo)
- Ahnak (AHNAK nucleoprotein): S5525 ssKAsLGsLEGEVEA (in vivo); S5553 sKKPRHRsNsFsDER (in vivo); S5536 EVEAEAssPKGKFsL (in vivo); T5571 APstPtGtLEFAGGD (in vivo)
- Akap11 (A kinase anchor protein 11): S987 FLDFSDNsPHRSLLV (in vivo); T1092 DRNVIPDtPPstPLV (in vivo)
- Topors (topoisomerase I binding, arginine/serine-rich): S1016 EPSRPVPsPRTSLSS (in vivo)
- Usp20 (ubiquitin specific peptidase 20): S134 ADEGEsEsEDDDLKP (in vitro); S132 AVADEGEsEsEDDDL (in vitro)
- Fasn (fatty acid synthase): T1029 LWKDNWVtFMDtMLQ in PS-DH (in vivo); T1033 NWVtFMDtMLQVSIL in PS-DH (in vivo)
- Rc3h1 (RING CCCH (C3H) domains 1): S535 LsssAPGsPPDLLES (in vivo)
- Fsaf1 (40S small subunit processome assembly factor 1): S67 EPLPLPGsPVRGQKK (in vivo); T53 AKKRDsEtIEDVAVE (in vivo)
- Igf2bp1 (insulin-like growth factor 2 mRNA binding protein 1): S181 RGQPRQGsPVAAGAP (in vivo); S181 RGQPRQGsPVAAGAP (in vitro, human kinase)
- Sgk1 (serum/glucocorticoid regulated kinase 1): S422 AEAFLGFsYAPPVDS in Pkinase_C (in vivo, human kinase)
- Chfr (checkpoint with forkhead and ring finger domains): S231 NGELSSLsPVFQDKE (in vivo)
- Polr2a (polymerase (RNA) II (DNA directed) polypeptide A): S1934 sPtysPtsPKGSTYS in RNA_pol_Rpb1_R (in vivo)
- Prkch (protein kinase C, eta): S642 IKSREDVsNFDPDFI in Pkinase_C (in vivo and in vitro)
- Otud5 (OTU domain containing 5): S323 EDEPIRVsYHRNIHY in OTU (in vivo and in vitro); S332 HRNIHYNsVVNPNKA in OTU (in vivo and in vitro); S503 AGGDRAtsPLVSLYP (in vivo and in vitro)
- Stat3 (signal transducer and activator of transcription 3): S727 NtIDLPMsPRTLDSL (in vivo)
- Phldb2 (pleckstrin homology like domain, family B, member 2): S17 QLEFQNGsLEEGFVV (in vivo)
- Stk4 (serine/threonine kinase 4): S438 GDyEFLKsWTVEDLQ in Mst1_SARAH (in vivo); S438 GDyEFLKsWTVEDLQ in Mst1_SARAH (in vitro, human kinase)
- Foxk1 (forkhead box K1): S427 LQtPECLsREGsPIP (in vivo); S431 ECLsREGsPIPHDPD (in vivo)
- Irs2 (insulin receptor substrate 2): S616 CPSFPASsPKVAYNP (in vivo)
- Nup188 (nucleoporin 188): T1515 DGLPSAVtPRAQRPs (in vivo)
- Smcr8 (Smith-Magenis syndrome chromosome region, candidate 8 homolog (human)): S416 KVLIsVGsYKssVEs (in vivo)
- Eif4g1 (eukaryotic translation initiation factor 4, gamma 1): T212 SGARtAstPtPPQtG (in vivo)
- Szt2 (SZT2 subunit of KICSTOR complex): S3230 TPGSLVGsPREASGM (in vivo)
- Grb10 (growth factor receptor bound protein 10): S104 PPsVAPssLPPPPSQ (in vivo); S103 sPPsVAPssLPPPPS (in vivo); S501 TRMNILSsQsPLHPS (in vitro, human kinase); S503 MNILSsQsPLHPSTL (in vitro, human kinase)
- Irs1 (insulin receptor substrate 1): S635 yMPMsPKsVsAPQQI (in vitro); S632 NGDyMPMsPKsVsAP (in vitro); S307 tEsITAtsPAsMVGG (in vivo); S302 TRRSRtEsITAtsPA (in vivo, human kinase); S635 yMPMsPKsVsAPQQI (in vivo, human kinase); S632 NGDyMPMsPKsVsAP (in vivo, human kinase)
- Dlg5 (discs large MAGUK scaffold protein 5): S1209 HRVLPCGsPPVPRDA (in vivo)
- Crtc2 (CREB regulated transcription coactivator 2): S136 PySPAYLsPPPEsGW (in vivo and in vitro, human kinase)
- Slc4a4 (solute carrier family 4 (anion exchanger), member 4): S245 FSNPDNGsPAMtHRN in Band_3_cyto (in vivo, human kinase)
- Ulk1 (unc-51 like kinase 1): S757 PVVFtVGsPPsGAtP (in vitro, human kinase)
- Atxn2l (ataxin 2-like): S32 RRsPGGtsPPNGGLP (in vivo); T31 ARRsPGGtsPPNGGL (in vivo)
- Tbc1d10b (TBC1 domain family, member 10b): S643 QPPLGPsssLLsLPs (in vivo); S650 ssLLsLPsLKSRGSR (in vivo); S647 GPsssLLsLPsLKSR (in vivo)
- Map1b (microtubule-associated protein 1B): S1260 sLsPsPPsPIEKtPL (in vivo); S1247 DVsDERLsPAKsPsL (in vivo)
- Larp1 (La ribonucleoprotein 1, translational regulator): S751 LPttVPEsPNyRNAR (in vivo); S743 EPStIARsLPttVPE (in vivo)
- Ehmt2 (euchromatic histone lysine N-methyltransferase 2): S287 RRKLNsGsLsEDLGs (in vivo)
- Ddx18 (DEAD box helicase 18): T101 ANGEAAPtPPPDSEV (in vivo)
